ModelSEED biochemistry: EC 1.14.15

116 reactions.

rxn03600 | R05288 | NADH + O2 + H+ + p-Xylene => H2O + NAD + 4-Tolylcarbinol | EC 1.14.15.-; KEGG R05288; MetaCyc RXN-8579; BiGG PXMO
rxn03742 | R05442 | NADH + O2 + H+ + o-Xylene => H2O + NAD + 2-Methylbenzyl alcohol | EC 1.14.15.-; KEGG R05442
rxn03743 | R05443 | NADH + O2 + H+ + m-Xylene => H2O + NAD + 3-methylbenzylalcohol | EC 1.14.15.-; KEGG R05443; MetaCyc RXN-8578; BiGG MXMO
rxn03850 | R05564 | O2 + 2 Atrazine => 2 Acetone + 2 Deisopropylatrazine | EC 1.14.15.-; KEGG R05564
rxn03851 | R05565 | O2 + 2 Atrazine => 2 Acetaldehyde + 2 Deethylatrazine | EC 1.14.15.-; KEGG R05565
rxn03853 | R05567 | O2 + 2 Deisopropylatrazine => 2 Acetaldehyde + 2 Deisopropyldeethylatrazine | EC 1.14.15.-; KEGG R05567
rxn03854 | R05568 | O2 + 2 Deethylatrazine => 2 Acetone + 2 Deisopropyldeethylatrazine | EC 1.14.15.-; KEGG R05568
rxn04754 | R06945 | NADH + O2 + H+ + Cyclohexane => H2O + NAD + Hexalin | EC 1.14.15.-; KEGG R06945
rxn06413 | rxn06413 | H2O + p-Cresol + Oxidizedferredoxin <=> O2 + Toluol + Ferredoxin | EC 1.14.15.-; not balanced as written (CPDFORMERROR)
rxn06922 | R05489 | O2 + o-Xylene + Reduced rubredoxin <=> H2O + 2-Methylbenzyl alcohol + Oxidized rubredoxin | EC 1.14.15.-; KEGG R05489; not balanced as written (CPDFORMERROR)
rxn06923 | R05490 | O2 + p-Xylene + Reduced rubredoxin <=> H2O + 4-Tolylcarbinol + Oxidized rubredoxin | EC 1.14.15.-; KEGG R05490; not balanced as written (CPDFORMERROR)
rxn06924 | R05491 | O2 + m-Xylene + Reduced rubredoxin <=> H2O + 3-methylbenzylalcohol + Oxidized rubredoxin | EC 1.14.15.-; KEGG R05491; not balanced as written (CPDFORMERROR)
rxn15411 | R03569 | H2O + p-Cresol + 2 Oxidizedferredoxin <=> O2 + 2 H+ + Toluol + 2 Reducedferredoxin | EC 1.14.15.-; KEGG R03569; not balanced as written (CI:-2)
rxn21022 | spheroidene monooxygenase | O2 + Spheroidene + Reduced-ferredoxins <=> H2O + Spheroidenone + Oxidized-ferredoxins | EC 1.14.15.-; MetaCyc RXN-10670; not balanced as written (CI:1)
rxn21023 | demethylspheroidene monooxygenase | O2 + Demethylspheroidene + Reduced-ferredoxins <=> H2O + demethylspheroidenone + Oxidized-ferredoxins | EC 1.14.15.-; MetaCyc RXN-10671; not balanced as written (CI:1)
rxn22020 | spirilloxanthin monooxygenase | O2 + Spirilloxanthin + Reduced-ferredoxins <=> H2O + 2-Ketospirilloxanthin + Oxidized-ferredoxins | EC 1.14.15.-; MetaCyc RXN-11652; not balanced as written (CI:1)
rxn22021 | 2-oxo-spirilloxanthin monooxygenase | O2 + 2-Ketospirilloxanthin + Reduced-ferredoxins <=> H2O + 2,2'-Diketospirilloxanthin + Oxidized-ferredoxins | EC 1.14.15.-; MetaCyc RXN-11653; not balanced as written (CI:1)
rxn23584 | (+)-camphor 6-endo-hydroxylase | O2 + 2 H+ + D-Camphor + Reduced-Putidaredoxins <=> H2O + (+)-6-endo-hydroxycamphor + Oxidized-Putidaredoxins | EC 1.14.15.-; MetaCyc RXN-13325; not balanced as written (CI:-1)
rxn40997 | unnamed reaction | O2 + 5 H+ + 4 Reduced-ferredoxins + 2-demethyl-4-amino-demethoxy-Q6H2 <=> H2O + NH3 + 2-methoxy-6-all trans-hexaprenyl-2-methoxy-1,4-benzoquinol + 4 Oxidized-ferredoxins | EC 1.14.15.-; MetaCyc RXN-14297
rxn42189 | unnamed reaction | O2 + 2 H+ + 3-Hexaprenyl-4-hydroxybenzoate + 2 Reduced-ferredoxins <=> H2O + 3-Hexaprenyl-4,5-dihydroxybenzoate + 2 Oxidized-ferredoxins | EC 1.14.15.M7; MetaCyc RXN3O-58
rxn44146 | 3-dehydro-2,22-deoxyecdysone 22-hydroxylase | O2 + 2 H+ + 2,22-Dideoxy-3-dehydroecdysone + 2 Reduced-adrenal-ferredoxins <=> H2O + 3-Dehydro-2-deoxyecdysone + 2 Oxidized-adrenal-ferredoxins | EC 1.14.15.M6; MetaCyc RXN-14681
rxn45021 | unnamed reaction | O2 + 2 H+ + 2 Reduced-ferredoxins + 3-hexaprenyl-4-aminobenzoate <=> H2O + 2 Oxidized-ferredoxins + 3-hexaprenyl-4-amino-5-hydroxybenzoate | EC 1.14.15.M57; MetaCyc RXN-14292
rxn47464 | unnamed reaction | 2 O2 + 3 H+ + Nocardicin C + 4 Reduced-ferredoxins <=> 3 H2O + Nocardicin A + 4 Oxidized-ferredoxins | EC 1.14.15.M5; MetaCyc RXN-17838
rxn06496 | (+)-Camphor,reduced-putidaredoxin:oxygen oxidoreductase (5-hydroxylating) | O2 + D-Camphor + Putidaredoxin <=> H2O + (+)-exo-5-Hydroxycamphor + Oxidized putidaredoxin | EC 1.14.15.1; KEGG R03818; also called (+)-Camphor,reduced-putidaredoxin:oxygen oxidoreductase; not balanced as written (CPDFORMERROR)
rxn20737 | d-camphor monooxygenase | O2 + 2 H+ + D-Camphor + Reduced-Putidaredoxins <=> H2O + (+)-exo-5-Hydroxycamphor + Oxidized-Putidaredoxins | EC 1.14.15.1; MetaCyc R541-RXN; also called (+)-camphor,reduced putidaredoxin:oxygen oxidoreductase (5-hydroxylating); 2-bornanone 5-exo-hydroxylase; D-camphor-exo-hydroxylase; bornanone 5-exo-hydroxylase; not balanced as written (CI:-1)
rxn23341 | (-)-camphor 5-monooxygenase | O2 + 2 H+ + (-)-Camphor + Reduced-Putidaredoxins <=> H2O + (-)-3-exo-hydroxycamphor + Oxidized-Putidaredoxins | EC 1.14.15.1; MetaCyc RXN-13041; not balanced as written (CI:-1)
rxn40489 | unnamed reaction | O2 + 2 H+ + D-Camphor + 2 Reduced-Putidaredoxins <=> H2O + (+)-exo-5-Hydroxycamphor + 2 Oxidized-Putidaredoxins | EC 1.14.15.1; MetaCyc R541-RXN
rxn06589 | (+)-Camphor,reduced-rubredoxin:oxygen oxidoreductase (1,2-lactonizing) | O2 + 2,5-Diketocamphane + Reduced rubredoxin <=> H2O + 5-Oxo-1,2-campholide + Oxidized rubredoxin | EC 1.14.15.2; KEGG R04102; also called (+)-Camphor,reduced-rubredoxin:oxygen oxidoreductase; (1,2-lactonizing); not balanced as written (CPDFORMERROR)
rxn19250 | oxygenase, camphor 1,2-mono | O2 + 2 H+ + 2,5-Diketocamphane + Reduced-Rubredoxins <=> H2O + 5-Oxo-1,2-campholide + Oxidized-Rubredoxins | EC 1.14.15.2; MetaCyc CAMPHOR-12-MONOOXYGENASE-RXN; also called (+)-camphor,reduced-rubredoxin:oxygen oxidoreductase (1,2-lactonizing); 2,5-diketocamphane lactonizing enzyme; camphor 1,2-monooxygenase; camphor ketolactonase I; not balanced as written (CI:-1)
rxn04847 | Arachidonic acid:oxygen 1-oxidoreductase | NADPH + O2 + H+ + Arachidonate => H2O + NADP + 20-HETE | EC 1.14.15.3; KEGG R07041
rxn05985 | Fatty acid:oxygen 1-oxidoreductase | NADH + O2 + Carboxylic acid <=> NAD + omega-Hydroxy fatty acid | EC 1.14.15.3; not balanced as written (MI:C:1/H:1/O:-1/R:-1)
rxn05986 | Fatty acid:oxygen 1-oxidoreductase | NADPH + O2 + Carboxylic acid <=> NADP + omega-Hydroxy fatty acid | EC 1.14.15.3; not balanced as written (MI:C:1/H:1/O:-1/R:-1)
rxn06148 | Alkane,reduced-rubredoxin:oxygen 1-oxidoreductase | O2 + Reduced rubredoxin + RH <=> H2O + 1-Alcohol + Oxidized rubredoxin | EC 1.14.15.3; KEGG R02281; not balanced as written (CPDFORMERROR)
rxn06268 | Octane,reduced-rubredoxin:oxygen 1-oxidoreductase | O2 + Octane + Reduced rubredoxin <=> H2O + 1-Octanol + Oxidized rubredoxin | EC 1.14.15.3; KEGG R02879; not balanced as written (CPDFORMERROR)
rxn14197 | Fatty acid,reduced rubredoxin:oxygen oxidoreductase (omega-hydroxylating) | O2 + Carboxylic acid + Reduced rubredoxin <=> H2O + Oxidized rubredoxin + omega-Hydroxy fatty acid | EC 1.14.15.3; KEGG R01347; also called Fatty acid,reduced rubredoxin:oxygen oxidoreductase(omega-hydroxylating); not balanced as written (CPDFORMERROR)
rxn14317 | Fatty acid,reduced-flavoprotein:oxygen oxidoreductase (omega-hydroxylating) | O2 + Carboxylic acid + Reduced flavoprotein <=> H2O + Oxidized flavoprotein + omega-Hydroxy fatty acid | EC 1.14.15.3; KEGG R01348; also called Fatty acid,reduced-flavoprotein:oxygen oxidoreductase(omega-hydroxylating); not balanced as written (CPDFORMERROR)
rxn19133 | 1-hydroxylase | O2 + 2 H+ + Octane + Reduced-Rubredoxins <=> H2O + 1-Octanol + Oxidized-Rubredoxins | EC 1.14.15.3; MetaCyc ALKANE-1-MONOOXYGENASE-RXN; also called alkane 1-hydroxylase; alkane 1-monooxygenase; alkane hydroxylase; alkane monooxygenase; not balanced as written (CI:-1)
rxn19134 | 1-hydroxylase | O2 + 2 H+ + Octane + Reduced-Rubredoxins <=> H2O + 1-Octanol + Oxidized-Rubredoxins | EC 1.14.15.3; MetaCyc ALKANE-1-MONOOXYGENASE-RXN; also called alkane 1-hydroxylase; alkane 1-monooxygenase; alkane hydroxylase; alkane monooxygenase; not balanced as written (CI:-1); obsolete duplicate of rxn19133
rxn43397 | unnamed reaction | O2 + 2 H+ + Octane + 2 Reduced-Rubredoxins <=> H2O + 1-Octanol + 2 Oxidized-Rubredoxins | EC 1.14.15.3; MetaCyc ALKANE-1-MONOOXYGENASE-RXN
rxn02387 | Steroid,reduced-adrenal-ferredoxin:oxygen oxidoreductase | NADPH + O2 + H+ + 17alpha-Hydroxyprogesterone => H2O + NADP + 21-Deoxycortisol | EC 1.14.15.4; also called (11-hydroxylating)
rxn03318 | 17alpha,21-Dihydroxypregnenolone:oxygen oxidoreductase | NADPH + O2 + H+ + 17alpha,21-Dihydroxypregnenolone => H2O + NADP + 11beta,17alpha,21-Trihydroxypregnenolone | EC 1.14.15.4; also called (11-hydroxylating)
rxn06133 | progesterone,reduced ferredoxin:oxygen oxidoreductase (11-hydroxylating) | O2 + 2 H+ + Progesterone + Reducedferredoxin <=> H2O + 11beta-Hydroxyprogesterone + Oxidizedferredoxin | EC 1.14.15.4; KEGG R02218; also called Progesterone,reduced ferredoxin:oxygen oxidoreductase
rxn06229 | Androstenedione,reduced-adrenal-ferredoxin:oxygen oxidoreductase (11-hydroxylating) | O2 + Androstenedione + Reduced adrenodoxin <=> H2O + 4-Androsten-11beta-ol-3,17-dione + Oxidized adrenodoxin | EC 1.14.15.4; KEGG R02725; also called Androstenedione,reduced-adrenal-ferredoxin:oxygen oxidoreductase; not balanced as written (CPDFORMERROR)
rxn06230 | Steroid,reduced-adrenal-ferredoxin:oxygen oxidoreductase (11-hydroxylating) | O2 + Steroid + Reduced adrenodoxin <=> H2O + Oxidized adrenodoxin + 11beta-Hydroxysteroid | EC 1.14.15.4; KEGG R02726; not balanced as written (CPDFORMERROR)
rxn06262 | steroid,reduced ferredoxin:oxygen oxidoreductase (11-hydroxylating) | O2 + 2 H+ + Cortodoxone + Reducedferredoxin <=> H2O + Cortisol + Oxidizedferredoxin | EC 1.14.15.4; KEGG R02843
rxn06351 | Corticosterone,reduced-adrenal-ferredoxin:oxygen oxidoreductase (18-hydroxylating) | O2 + Corticosterone + Reduced adrenodoxin <=> H2O + 18-Hydroxycorticosterone + Oxidized adrenodoxin | EC 1.14.15.4, 1.14.15.5; KEGG R03262; also called (18-hydroxylating); Corticosterone,reduced-adrenal-ferredoxin:oxygen oxidoreductase; not balanced as written (CPDFORMERROR)
rxn06507 | 11-deoxycorticosterone,reduced ferredoxin:oxygen oxidoreductase (11-hydroxylating) | O2 + 2 H+ + DOC + Reducedferredoxin <=> H2O + Corticosterone + Oxidizedferredoxin | EC 1.14.15.4; KEGG R03851; also called 11-Deoxycorticosterone,reduced ferredoxin:oxygen oxidoreductase
rxn11980 | R03263 | O2 + 18-Hydroxycorticosterone + Reduced adrenodoxin <=> 2 H2O + Aldosterone + Oxidized adrenodoxin | EC 1.14.15.4, 1.14.15.5; KEGG R03263; not balanced as written (CPDFORMERROR)
rxn11982 | steroid,reduced-adrenal-ferredoxin:oxygen oxidoreductase (11-hydroxylating) | O2 + 2 H+ + 17alpha-Hydroxyprogesterone + Reducedferredoxin <=> H2O + 21-Deoxycortisol + Oxidizedferredoxin | EC 1.14.15.4; KEGG R03329
rxn12002 | 17alpha,21-dihydroxypregnenolone:oxygen oxidoreductase (11-hydroxylating) | O2 + 2 H+ + 17alpha,21-Dihydroxypregnenolone + Reducedferredoxin <=> H2O + 11beta,17alpha,21-Trihydroxypregnenolone + Oxidizedferredoxin | EC 1.14.15.4; KEGG R04850
rxn14247 | 11-deoxycorticosterone,reduced-adrenal-ferredoxin:oxygen oxidoreductase (11beta,18-hydroxylating) | 3 O2 + DOC + 3 Reduced adrenodoxin <=> 4 H2O + Aldosterone + 3 Oxidized adrenodoxin | EC 1.14.15.4; KEGG R08949; also called 11-deoxycorticosterone,reduced-adrenal-ferredoxin:oxygenoxidoreductase (11beta,18-hydroxylating); not balanced as written (CPDFORMERROR)
rxn26986 | 11-deoxycortisol oxidase | NADPH + O2 + H+ + Cortodoxone => H2O + NADP + Cortisol | EC 1.14.15.4; MetaCyc RXN66-357
rxn26988 | 11-deoxycorticosterone hydroxylase | NADPH + O2 + H+ + DOC => H2O + NADP + Corticosterone | EC 1.14.15.4; MetaCyc RXN66-359
rxn27214 | steroid 11beta/18-hydroxylase | O2 + 2 H+ + Reduced-ferredoxins + Steroids <=> H2O + 11-Beta-Hydroxysteroids1 + Oxidized-ferredoxins | EC 1.14.15.4; MetaCyc STEROID-11-BETA-MONOOXYGENASE-RXN; also called -mono-; oxygenase, steroid 11beta; steroid 11beta-hydroxylase; steroid 11beta-monooxygenase; not balanced as written (CI:-1)
rxn40806 | unnamed reaction | O2 + 2 H+ + DOC + 2 Reduced-adrenal-ferredoxins <=> H2O + Corticosterone + 2 Oxidized-adrenal-ferredoxins | EC 1.14.15.4; MetaCyc RXN66-359
rxn19326 | corticosterone 18-monooxygenase | O2 + 2 H+ + Corticosterone + Reduced-ferredoxins <=> H2O + 18-Hydroxycorticosterone + Oxidized-ferredoxins | EC 1.14.15.5; MetaCyc CORTICOSTERONE-18-MONOOXYGENASE-RXN; also called corticosterone 18-hydroxylase; corticosterone methyl oxidase; corticosterone,reduced-adrenal-ferredoxin:oxygen oxidoreductase (18-hydroxylating); not balanced as written (CI:-1)
rxn26989 | corticosterone 18-hydroxylase | NADPH + O2 + H+ + Corticosterone => H2O + NADP + 18-Hydroxycorticosterone | EC 1.14.15.5; MetaCyc RXN66-360
rxn26990 | 18-hydroxycorticosterone 18-methyl oxidase | NADPH + O2 + H+ + 18-Hydroxycorticosterone => 2 H2O + NADP + Aldosterone | EC 1.14.15.5; MetaCyc RXN66-361
rxn41844 | unnamed reaction | O2 + 2 H+ + 18-Hydroxycorticosterone + 2 Reduced-adrenal-ferredoxins <=> 2 H2O + Aldosterone + 2 Oxidized-adrenal-ferredoxins | EC 1.14.15.5; MetaCyc RXN66-361
rxn01061 | Cholesterol:oxygen oxidoreductase (side-chain-cleaving) | NADPH + O2 + H+ + Cholesterol => H2O + NADP + 20alpha-Hydroxycholesterol | EC 1.14.15.6
rxn03197 | 17alpha,20alpha-Dihydroxycholesterol:oxygen oxidoreductase | NADPH + O2 + 17alpha,20alpha-Dihydroxycholesterol => H2O + NADP + H+ + Isohexanal + 17alpha-Hydroxypregnenolone | EC 1.14.15.6; also called (side-chain-cleaving); not balanced as written (CI:2)
rxn03321 | 20alpha-Hydroxycholesterol:oxygen oxidoreductase | NADPH + O2 + H+ + 20alpha-Hydroxycholesterol => H2O + NADP + 20alpha,22beta-Dihydroxycholesterol | EC 1.14.15.6; also called (side-chain-cleaving)
rxn03322 | 22-beta-hydroxycholesterol 20-alpha-hydroxylation | NADPH + O2 + H+ + 22beta-Hydroxycholesterol => H2O + NADP + 20alpha,22beta-Dihydroxycholesterol | EC 1.14.15.6; MetaCyc RXN66-338; also called (side-chain-cleaving); 22beta-Hydroxycholesterol:oxygen oxidoreductase
rxn06228 | Cholesterol,reduced-adrenal-ferredoxin:oxygen oxidoreductase | O2 + Cholesterol + Reduced adrenodoxin <=> H2O + Pregnenolone + Isohexanal + Oxidized adrenodoxin | EC 1.14.15.6; also called (side-chain-cleaving); not balanced as written (CPDFORMERROR)
rxn06536 | 20alpha,22beta-Dihydroxycholesterol,ferredoxin:oxygen oxidoreductase | O2 + 20alpha,22beta-Dihydroxycholesterol <=> Pregnenolone + Isohexanal | EC 1.14.15.6; also called (side-chain-cleaving); not balanced as written (MI:H:-2/O:-2)
rxn11557 | Cholesterol:oxygen oxidoreductase (side-chain-cleaving) | O2 + H+ + Cholesterol + 2 Reduced adrenodoxin <=> H2O + 20alpha-Hydroxycholesterol + 2 Oxidized adrenodoxin | EC 1.14.15.6; KEGG R01454; not balanced as written (CPDFORMERROR)
rxn11562 | R02723 | O2 + H+ + Cholesterol + 2 Reduced adrenodoxin <=> H2O + 22beta-Hydroxycholesterol + 2 Oxidized adrenodoxin | EC 1.14.15.6; KEGG R02723; Rhea 34335, 34336, 34337, 34338; not balanced as written (CPDFORMERROR)
rxn11563 | Cholesterol,reduced-adrenal-ferredoxin:oxygen oxidoreductase (side-chain-cleaving) | 3 O2 + 6 H+ + Cholesterol + 6 Reduced adrenodoxin <=> 4 H2O + Pregnenolone + Isohexanal + 6 Oxidized adrenodoxin | EC 1.14.15.6; KEGG R02724; Rhea 35739, 35740, 35741, 35742; not balanced as written (CPDFORMERROR)
rxn11583 | 20alpha,22beta-Dihydroxycholesterol,ferredoxin:oxygen oxidoreductase (side-chain-cleaving) | O2 + 2 H+ + 20alpha,22beta-Dihydroxycholesterol + 2 Reduced adrenodoxin <=> 2 H2O + Pregnenolone + Isohexanal + 2 Oxidized adrenodoxin | EC 1.14.15.6; KEGG R03933; Rhea 34343, 34344, 34345, 34346; not balanced as written (CPDFORMERROR)
rxn11614 | 17alpha,20alpha-Dihydroxycholesterol:oxygen oxidoreductase (side-chain-cleaving) | 2 O2 + 4 H+ + 17alpha,20alpha-Dihydroxycholesterol + 4 Reduced adrenodoxin <=> 3 H2O + Isohexanal + 17alpha-Hydroxypregnenolone + 4 Oxidized adrenodoxin | EC 1.14.15.6; KEGG R04676; not balanced as written (CPDFORMERROR)
rxn11627 | 20alpha-Hydroxycholesterol:oxygen oxidoreductase (side-chain-cleaving) | O2 + 2 H+ + 20alpha-Hydroxycholesterol + 2 Reduced adrenodoxin <=> H2O + 20alpha,22beta-Dihydroxycholesterol + 2 Oxidized adrenodoxin | EC 1.14.15.6; KEGG R04854; not balanced as written (CPDFORMERROR)
rxn11628 | 22beta-Hydroxycholesterol:oxygen oxidoreductase (side-chain-cleaving) | O2 + 2 H+ + 22beta-Hydroxycholesterol + 2 Reduced adrenodoxin <=> H2O + 20alpha,22beta-Dihydroxycholesterol + 2 Oxidized adrenodoxin | EC 1.14.15.6; KEGG R04855; Rhea 34339, 34340, 34341, 34342; not balanced as written (CPDFORMERROR)
rxn17115 | cholesterol,reduced-adrenal-ferredoxin:oxygen oxidoreductase (side-chain-cleaving) | O2 + Cholesterol + Reduced-adrenal-ferredoxins <=> H2O + Pregnenolone + Isohexanal + Oxidized-adrenal-ferredoxins | EC 1.14.15.6; MetaCyc 1.14.15.6-RXN; also called C27-side chain cleavage enzyme; cholesterol 20-22-desmolase; cholesterol C20-22 desmolase; cholesterol desmolase; not balanced as written (MI:O:1|CI:1)
rxn26970 | RXN66-339.c | NADPH + O2 + H+ + 20alpha,22beta-Dihydroxycholesterol => 2 H2O + NADP + Pregnenolone + Isohexanal | EC 1.14.15.6; MetaCyc RXN66-339
rxn46439 | unnamed reaction | 3 O2 + 6 H+ + Cholesterol + 6 Reduced-adrenal-ferredoxins <=> 4 H2O + Pregnenolone + Isohexanal + 6 Oxidized-adrenal-ferredoxins | EC 1.14.15.6; MetaCyc 1.14.15.6-RXN
rxn06954 | choline,reduced-ferredoxin:oxygen oxidoreductase | O2 + 2 H+ + Choline + 2 Reducedferredoxin <=> H2O + Betaine aldehyde hydrate + 2 Oxidizedferredoxin | EC 1.14.15.7; KEGG R05739; not balanced as written (CI:2)
rxn07270 | choline,reduced-ferredoxin:oxygen oxidoreductase | O2 + 2 H+ + Choline + 2 Reducedferredoxin <=> 2 H2O + Betaine aldehyde + 2 Oxidizedferredoxin | EC 1.14.15.7; KEGG R07409; not balanced as written (CI:2)
rxn26519 | choline,reduced-ferredoxin:oxygen oxidoreductase | O2 + 2 H+ + Choline + 2 Reduced-ferredoxins <=> H2O + Betaine aldehyde hydrate + 2 Oxidized-ferredoxins | EC 1.14.15.7; MetaCyc RXN1F-357; also called choline monooxygenase
rxn26520 | choline,reduced-ferredoxin:oxygen oxidoreductase | O2 + 2 H+ + Choline + 2 Reduced-ferredoxins <=> H2O + Betaine aldehyde hydrate + 2 Oxidized-ferredoxins | EC 1.14.15.7; MetaCyc RXN1F-357; also called choline monooxygenase; obsolete duplicate of rxn26519
rxn31787 | choline,reduced-ferredoxin:oxygen oxidoreductase | O2 + 2 H+ + Choline + 2 Reducedferredoxin <=> H2O + Betaine aldehyde hydrate + 2 Oxidizedferredoxin | EC 1.14.15.7; KEGG R05739; not balanced as written (CI:2); obsolete duplicate of rxn06954
rxn32749 | choline,reduced-ferredoxin:oxygen oxidoreductase | O2 + 2 H+ + Choline + 2 Reducedferredoxin <=> 2 H2O + Betaine aldehyde + 2 Oxidizedferredoxin | EC 1.14.15.7; KEGG R07409; not balanced as written (CI:2); obsolete duplicate of rxn07270
rxn16430 | progesterone,reduced-ferredoxin:oxygen oxidoreductase (15beta-hydroxylating) | O2 + 2 H+ + Progesterone + Reducedferredoxin <=> H2O + Oxidizedferredoxin + 15beta-Hydroxyprogesterone | EC 1.14.15.8; KEGG R09587
rxn21568 | CYP106A2 | O2 + Progesterone + FERREDOXIN-MONOMER <=> H2O + 15beta-Hydroxyprogesterone + OX-FERREDOXIN | EC 1.14.15.8; MetaCyc RXN-11240; also called BmCYP106A2; cytochrome P-450meg; cytochrome P450meg; progesterone,reduced-ferredoxin:oxygen oxidoreductase (15beta-hydroxylating); not balanced as written (CPDFORMERROR)
rxn47296 | unnamed reaction | O2 + 2 H+ + Progesterone + 2 Reduced-2Fe-2S-Ferredoxins <=> H2O + 15beta-Hydroxyprogesterone + 2 Oxidized-2Fe-2S-Ferredoxins | EC 1.14.15.8; MetaCyc RXN-11240
rxn39815 | spirilloxanthin,reduced-ferredoxin:oxygen oxidoreductase (spirilloxanthin-2-one-forming) | O2 + Reducedferredoxin + Spirilloxanthin <=> H2O + Oxidizedferredoxin + 2-Ketospirilloxanthin | EC 1.14.15.9; KEGG R07525; not balanced as written (CI:2)
rxn42314 | unnamed reaction | 2 O2 + 4 H+ + 2-Ketospirilloxanthin + 4 Reduced-ferredoxins <=> 3 H2O + 2,2'-Diketospirilloxanthin + 4 Oxidized-ferredoxins | EC 1.14.15.9; MetaCyc RXN-11653
rxn39983 | (+)-camphor,reduced putidaredoxin:oxygen oxidoreductase (6-endo-hydroxylating) | O2 + D-Camphor + Putidaredoxin <=> H2O + Oxidized putidaredoxin + (+)-6-endo-Hydroxycamphor | EC 1.14.15.10; KEGG R10047; not balanced as written (CPDFORMERROR)
rxn48455 | unnamed reaction | O2 + 2 H+ + D-Camphor + 2 Reduced-Putidaredoxins <=> H2O + (+)-6-endo-hydroxycamphor + 2 Oxidized-Putidaredoxins | EC 1.14.15.10; MetaCyc RXN-13325
rxn40047 | 1-deoxypentalenate,reduced ferredoxin:oxygen oxidoreductase | O2 + 2 H+ + Reducedferredoxin + 1-Deoxypentalenate <=> H2O + Oxidizedferredoxin + Pentalenate | EC 1.14.15.11; KEGG R10158
rxn46700 | unnamed reaction | O2 + 2 H+ + 1-deoxypentalenate + 2 Reduced-ferredoxins <=> H2O + pentalenate + 2 Oxidized-ferredoxins | EC 1.14.15.11; MetaCyc RXNMETA-12666
rxn40022 | acyl-[acyl-carrier protein],reduced-flavodoxin:oxygen oxidoreductase (pimeloyl-[acyl-carrier protein] forming) | 3 O2 + Acyl-[acyl-carrier protein] + 2 Reduced flavodoxin <=> 3 H2O + 2 Oxidized flavodoxin + n-Alkanal + Pimelyl-[acyl-carrier protein] | EC 1.14.15.12; KEGG R10123; not balanced as written (CPDFORMERROR)
rxn40154 | cyclo(L-leucyl-L-leucyl),reduced-ferredoxin:oxygen oxidoreductase (N-hydroxylating,aromatizing) | 3 O2 + 5 H+ + 6 Reducedferredoxin + Cyclo(L-leucyl-L-leucyl) <=> 4 H2O + 6 Oxidizedferredoxin + Pulcherriminic acid | EC 1.14.15.13; KEGG R10322; not balanced as written (CI:6)
rxn41064 | unnamed reaction | 3 O2 + 5 H+ + 6 Reduced-ferredoxins + Cyclo(L-leucyl-L-leucyl) <=> 4 H2O + 6 Oxidized-ferredoxins + Pulcherriminic acid | EC 1.14.15.13; MetaCyc RXN-14312
rxn40637 | unnamed reaction | O2 + 2 H+ + 2 Reduced-ferredoxins + Methyl-Branched-Lipids <=> H2O + 2 Oxidized-ferredoxins + Omega-Hydroxy-Me-Branched-Lipids | EC 1.14.15.14; MetaCyc RXN-16852; not balanced as written (CPDFORMERROR)
rxn42798 | 5beta-cholestane-3alpha,7alpha-diol 26-monooxygenase | 3 O2 + 5 H+ + 5beta-Cholestane-3alpha,7alpha-diol + 6 Reduced-adrenal-ferredoxins <=> 4 H2O + 3alpha,7alpha-Dihydroxy-5beta-cholestanate + 6 Oxidized-adrenal-ferredoxins | EC 1.14.15.15; MetaCyc RXN-13713
rxn40595 | unnamed reaction | O2 + 2 H+ + 2 Reduced-adrenal-ferredoxins + (1S)-1,25-dihydroxy-24-oxocalciol <=> H2O + 2 Oxidized-adrenal-ferredoxins + (1S)-1,23,25-trihydroxy-24-oxocalciol | EC 1.14.15.16; MetaCyc RXN-14053
rxn47222 | unnamed reaction | O2 + 3 H+ + Pheophorbide a + 2 Reduced-ferredoxins <=> Red chlorophyll catabolite + 2 Oxidized-ferredoxins | EC 1.14.15.17; MetaCyc RXN-7740
rxn41950 | unnamed reaction | O2 + 2 H+ + Secalciferol + 2 Reduced-adrenal-ferredoxins <=> H2O + Calcitetrol + 2 Oxidized-adrenal-ferredoxins | EC 1.14.15.18; MetaCyc RXN-18233
rxn40882 | unnamed reaction | O2 + 2 H+ + Testosterone + 2 Reduced-ferredoxins <=> H2O + 2 Oxidized-ferredoxins + 1alpha-hydroxytestosterone | EC 1.14.15.19; MetaCyc RXN-17520
rxn42901 | unnamed reaction | 3 O2 + Heme + 9 H+ + 6 Reduced-ferredoxins <=> 3 H2O + CO + Biliverdin + Fe+2 + 6 Oxidized-ferredoxins | EC 1.14.15.20; MetaCyc RXN-17523
rxn41442 | unnamed reaction | 2 O2 + 4 H+ + Zeaxanthin + 4 Reduced-ferredoxins <=> 2 H2O + Violaxanthin + 4 Oxidized-ferredoxins | EC 1.14.15.21; MetaCyc RXN-13193
rxn40937 | unnamed reaction | O2 + 2 H+ + Calcidiol + 2 Reduced-ferredoxins <=> H2O + Calcitriol + 2 Oxidized-ferredoxins | EC 1.14.15.22; MetaCyc RXN-18215
rxn43996 | unnamed reaction | O2 + 2 H+ + Butachlor + 2 Reduced-ferredoxins <=> H2O + 2 Oxidized-ferredoxins + butyl formate + 2-chloro-N-(2,6-diethylphenyl)acetamide | EC 1.14.15.23; MetaCyc RXN-17547
rxn24697 | RXN-8214.c | O2 + Echinenone + Donor-H2 <=> H2O + Acceptor + 3-hydroxy-4-keto-beta,beta-carotene | EC 1.14.15.24, 1.14.99.-; MetaCyc RXN-8214; not balanced as written (CPDFORMERROR)
rxn28397 | RXN-8214.d | O2 + Echinenone + Donor-H2 <=> H2O + Acceptor + 3-hydroxy-4-keto-beta,beta-carotene | EC 1.14.15.24, 1.14.99.-; MetaCyc RXN-8214; not balanced as written (CPDFORMERROR); obsolete duplicate of rxn24697
rxn42816 | p-cymene methyl hydroxylase | O2 + 2 H+ + p-Cymene + 2 Reduced-ferredoxins <=> H2O + p-Cumic alcohol + 2 Oxidized-ferredoxins | EC 1.14.15.25; MetaCyc RXN-661
rxn40934 | unnamed reaction | O2 + 2 H+ + 1-chloro-3-methylbenzene + 2 Reduced-ferredoxins <=> H2O + 3-chlorobenzyl alcohol + 2 Oxidized-ferredoxins | EC 1.14.15.26; MetaCyc RXN-9908
rxn47060 | unnamed reaction | O2 + 2 H+ + MK-9(H2 + 2 Reduced-ferredoxins <=> H2O + 2 Oxidized-ferredoxins + omega-hydroxy-MK-9 DH-2 | EC 1.14.15.27; MetaCyc RXN-16853
rxn41947 | unnamed reaction | 3 O2 + 5 H+ + Cholestenone + 6 Reduced-ferredoxins <=> 4 H2O + 6 Oxidized-ferredoxins + (25R)-3-oxo-4-cholesten-26-oate | EC 1.14.15.28; MetaCyc RXN-17649
rxn42236 | unnamed reaction | 3 O2 + 5 H+ + Cholesterol + 6 Reduced-ferredoxins <=> 4 H2O + 6 Oxidized-ferredoxins + (25S)-26-carboxycholesterol | EC 1.14.15.29; MetaCyc RXN-12701
rxn44200 | unnamed reaction | O2 + 2 H+ + 3-one-23,24-bisnorchol-4-en-22-yl-CoA + 2 Reduced-ferredoxins <=> H2O + 9alpha-hydroxy-3-oxo-23,24-bisnorchol-4-en-22-CoA + 2 Oxidized-ferredoxins | EC 1.14.15.30; MetaCyc RXN-12738
rxn43700 | unnamed reaction | O2 + 2 H+ + 2 Reduced-ferredoxins + 2-hydroxy-5-methyl-1-naphthoate <=> H2O + 2 Oxidized-ferredoxins + 2,7-dihydroxy-5-methyl-1-naphthoate | EC 1.14.15.31; MetaCyc RXN-15676
rxn48160 | unnamed reaction | 2 O2 + 4 H+ + Pentalenene + 4 Reduced-ferredoxins <=> 3 H2O + Pentalen-13-al + 4 Oxidized-ferredoxins | EC 1.14.15.32; MetaCyc RXN-13400
rxn41798 | unnamed reaction | O2 + 2 H+ + 2 Reduced-ferredoxins + Neopikromycin <=> H2O + 2 Oxidized-ferredoxins + Novapikromyin | EC 1.14.15.33; MetaCyc RXN-15110
rxn42122 | unnamed reaction | O2 + 2 H+ + 2 Reduced-ferredoxins + 20-Oxo-5-O-beta-mycaminosyltylactone <=> H2O + 5-O-beta-D-Mycaminosyltylonolide + 2 Oxidized-ferredoxins | EC 1.14.15.34; MetaCyc RXN-15060
rxn48550 | unnamed reaction | O2 + 2 H+ + 6-Deoxyerythronolide B + 2 Reduced-ferredoxins <=> H2O + Erythronolide B + 2 Oxidized-ferredoxins | EC 1.14.15.35; MetaCyc RXN-12918